Organism: Arabidopsis thaliana
Source: ATRM (Arabidopsis Transcriptional Regulatory Map)

Activated targets (12):
- CAL (AT1G26310), K-box region and MADS-box transcription factor family protein: PMID 18298668, 16554366, 18784751, 14736918
- NAM (AT1G52880), NAC (No Apical Meristem) domain transcriptional regulator superfamily protein: PMID 19095941
- AP1 (AT1G69120), K-box region and MADS-box transcription factor family protein: PMID 16554366, 10417387, 16990377, 19482969, 18694458, 15486106, 14736918, 19154317, 10368173
- CRC (AT1G69180), Plant-specific transcription factor YABBY family protein: PMID 15598802
- CUC3 (AT1G76420), NAC (No Apical Meristem) domain transcriptional regulator superfamily protein: PMID 19095941
- SUP (AT3G23130), C2H2 and C2HC zinc fingers superfamily protein: PMID 9061945, 11006335
- AP3 (AT3G54340), K-box region and MADS-box transcription factor family protein: PMID 9016705, 10607296, 11526079, 11959818, 15020744
- MYB17 (AT3G61250), myb domain protein 17: PMID 19232308
- AG (AT4G18960), K-box region and MADS-box transcription factor family protein: PMID 19054363, 19542297, 20409275, 15689423, 12045282, 10852935, 10588876, 17461793, 11041877
- HB51 (AT5G03790), homeobox 51: PMID 18298668, 19291320, 18694458
- PI (AT5G20240), K-box region and MADS-box transcription factor family protein: PMID 11283333, 10769227, 15918886, 11526079, 19276203
- PLE (AT5G51600), Microtubule associated protein (MAP65/ASE1) family protein: PMID 19054363

Repressed targets (4):
- JAG (AT1G68480), C2H2 and C2HC zinc fingers superfamily protein: PMID 15030755
- AGL24 (AT4G24540), AGAMOUS-like 24: PMID 16131510, 14716314, 17168895
- TFL1 (AT5G03840), PEBP (phosphatidylethanolamine-binding protein) family protein: PMID 15096600, 11457954, 16359391, 10449576, 12148532, 20409275, 10021331, 15037730, 17666027
- EMF1 (AT5G11530), embryonic flower 1 (EMF1): PMID 15486106

Regulon: LFY regulon
Regulator gene: AT5G61850, floral meristem identity control protein LEAFY (LFY)
